H1-5: pathway-derived functional interactions
Reactome functional interaction network. Organism: Homo sapiens.

- H1-5 is acted on by [expression control] GATA1, JUN, JUND, KAT2A, TAF7.